Reaction: 2 5-Mercapto-2-nitrobenzoate (MNXM164344) + NADP(+) (MNXM5) = H(+) (MNXM1) + dithionitrobenzoic acid (MNXM37888) + NADPH (MNXM738702)
Mass and charge balanced.
Compounds:
- 5-Mercapto-2-nitrobenzoate (MNXM164344; sabiorkM:25425), C7H5NO4S, charge 0, SMILES O=C(O)C1=C([N+](=O)[O-])C=CC(S)=C1
- NADP(+) (MNXM5; chebi:58349), C21H25N7O17P3, charge -3, SMILES NC(=O)C1=CC=C[N+]([C@@H]2O[C@H](COP(=O)([O-])OP(=O)([O-])OC[C@H]3O[C@@H](N4C=NC5=C4N=CN=C5N)[C@H](OP(=O)([O-])[O-])[C@@H]3O)[C@@H](O)[C@H]2O)=C1
- H(+) (MNXM1; mnx:PROTON), H, charge 1, SMILES [H+]
- dithionitrobenzoic acid (MNXM37888; chebi:86228), C14H8N2O8S2, charge 0, SMILES O=C(O)C1=CC(SSC2=CC=C([N+](=O)[O-])C(C(=O)O)=C2)=CC=C1[N+](=O)[O-]
- NADPH (MNXM738702; chebi:57783), C21H26N7O17P3, charge -4, SMILES NC(=O)C1=CN([C@@H]2O[C@H](COP(=O)([O-])OP(=O)([O-])OC[C@H]3O[C@@H](N4C=NC5=C4N=CN=C5N)[C@H](OP(=O)([O-])[O-])[C@@H]3O)[C@@H](O)[C@H]2O)C=CC1

The same reaction in each source database:
- SABIO-RK: H+ + NADPH + 5,5'-Dithiobis(2-nitrobenzoic acid) = NADP+ + 2 2-Nitro-5-thiobenzoic acid

Names: mycothione reductase
EC numbers: 1.8.1.15 (mycothione reductase)
Source identifiers: SABIO-RK 14645
MetaNetX MNXR172481
